Purine metabolism in an organism that the file does not name
Subsystem of Published model iMP429_fixed, a genome-scale metabolic model of an organism that the file does not name. It holds 1 reaction and 1 gene.
The model file names no subsystems; reactions are grouped by the subsystem or pathway that their identifiers have in BiGG, VMH, KEGG or MetaCyc, so a group may be only a fragment of its pathway.

reaction | equation | compartment | EC | gene rule | PMID
nucleoside diphophate kinase ATPIDP | ATP(4-) + IDP ⇌ ADP + ITP | cytosol | 2.7.4.6 | stu0906 | -